4-aminobenzoate 1-monooxygenase
EC 1.14.13.27
Class: Oxidoreductases > Acting on paired donors, with incorporation or reduction of molecular oxygen > With NADH or NADPH as one donor, and incorporation of one atom of oxygen into the other donor
Systematic name: 4-aminobenzoate,NAD(P)H:oxygen oxidoreductase (1-hydroxylating, decarboxylating)
Also called: 4-aminobenzoate hydroxylase; 4-aminobenzoate monooxygenase

[Reaction]
4-aminobenzoate + NAD(P)H + 2 H+ + O2 = 4-hydroxyaniline + NAD(P)+ + H2O + CO2

[Reactions in KEGG]
4-Aminobenzoate + Oxygen + NADH + H+ <=> 4-Hydroxyaniline + CO2 + NAD+ + H2O (R02561)
4-Aminobenzoate + Oxygen + NADPH + H+ <=> 4-Hydroxyaniline + CO2 + NADP+ + H2O (R02562)

[Substrates]
4-aminobenzoate; NADH; NADPH; H+; O2

[Products]
4-hydroxyaniline; NAD+; NADP+; H2O; CO2

[Pathways]
Aminobenzoate degradation (map00627)
Microbial metabolism in diverse environments (map01120)

[Comment]
A flavoprotein (FAD). Acts on anthranilate and 4-aminosalicylate but not on salicylate (cf. EC 1.14.13.1 salicylate 1-monooxygenase).

[History]
EC 1.14.13.27 created 1989

[References]
Tsuji H et al. Purification and properties of 4-aminobenzoate hydroxylase, a new monooxygenase from Agaricus bisporus. J Biol Chem 261:13203-9 (1986) PMID:3489713
